Telomere end packaging and neurodevelopmental disorders
Homo sapiens pathway, WikiPathways WP5567
Classified as: epilepsy; disease pathway

This pathway shows the molecular details around telomere and packaging its involvement in neurodevelopmental disorders. These processes are i.a. involved in the Tessadori-Bicknell-van Haaften syndrome 3 (TEBINVAD) - for an overview of this syndrome see WP5575.

Steps of the pathway:
- Shelterin complex (TINF2:TERF1:POT1:TERF2:TERF2IP (LOC105371348):ACD complex) leads to [Telomere protection regulation] (PMID 16166375)
- Shelterin complex (TINF2:TERF1:POT1:TERF2:TERF2IP (LOC105371348):ACD complex) leads to [Telomere length regulation] (PMID 16166375)
- Shelterin complex (TINF2:TERF1:POT1:TERF2:TERF2IP (LOC105371348):ACD complex) leads to TTAGGG repeats (PMID 16166375)
- TERF1 binds POT1 (PMID 12768206)
- TERF1 binds TERF2 (requires (TPP1, TINF2); PMID 16880378)
- TERF1 modifies TTAGGG repeats (PMID 16166375)
- POT1 leads to TERF1:POT1 complex (PMID 12768206)
- TERF1:POT1 complex inhibits [Telomere length regulation] (PMID 16166375)
- TERF2 leads to Werner Syndrome (PMID 14712220)
- TERF2 modifies TTAGGG repeats
- H3-4 [extracellular region] leads to Autism Spectrum Disorder [extracellular region] (PMID 38837296)
- H4C3 [extracellular region] leads to Non-Specific Syndromic Intellectual Disability (PMID 35202563)
- TPP1 leads to Spinocerebellar Ataxia, Autosomal Recessive 7 (PMID 23418007)
- TPP1 binds POT1 (PMID 17237768)
- H4C5 [extracellular region] leads to Non-Specific Syndromic Intellectual Disability (PMID 35202563)
- H4C9 [extracellular region] leads to Non-Specific Syndromic Intellectual Disability (PMID 35202563)
- TINF2 leads to Revesz Syndrome (DKCA5) (PMID 18252230)
- TINF2 leads to Dyskeratosis Congenita, Autosomal Dominant 3 (PMID 18252230)
- ACD leads to Dyskeratosis Congenita, Autosomal Dominant 6 (PMID 25205116)
- ACD binds TTAGGG repeats
- POT1 modifies TTAGGG repeats (stimulated by ACD; PMID 12768206, 15181449)
- TERF2IP (LOC105371348) leads to TTAGGG repeats (PMID 16166375)
- (H2A (H2AC11), H2B, H3, H4 (H4C16)) leads to 3'; TTAGGG repeats (Single-stranded telomeric DNA) (dashed line)
- (H2A (H2AC11), H2B, H3, H4 (H4C16)) leads to TTAGGG repeats; 3'; 5' (Double-stranded telomeric DNA) (dashed line)

Also drawn, without a connecting line: TEBIVANED-1 Causing genes [extracellular region]; TEBIVANED-2 Causing genes [extracellular region]; TEBIVANED-3 Causing genes [extracellular region]; TEBIVANED-4 Causing genes [extracellular region]; Causing gene for all TEBIVANED [extracellular region]

Gene products (51): H2AC11, H2B, H3, H4C16, TPP1, H2BC5, TINF2, LOC102724334, TERF1, H2BC1, POT1, H2AC14, H2BC11, H4C13, H4C4, H3-4, H2AJ, TERF2, H2AC18, H4C12, H2BC4, LOC105371348, H4C15, H2AZ2, H2AC20, H2AB1, H2AZ1, H2BC3, ACD, H2BC17, H2BC12L, H2BC9, H2AC6, H2AC7, H4C14, H2BC26, H2BC12, H2BC15, H2BC21, H4C11, H2AX, H4C2, H2BC14, H4C6, H2AC8, H2BC13, H4C8, H4C1, H4C9, H4C5, H4C3

Small molecules: Double-stranded telomeric DNA (ChEBI 4705), Single-stranded telomeric DNA (ChEBI 9160)

Linked pathways: Telomere length regulation; Telomere protection regulation
Diagram labels: Histone encoding genes involved in Telomere end packaging; Legend; Nucleosomes at chromosome end
References:
- Zhang H et al. (2009) TEAD transcription factors mediate the function of TAZ in cellgrowth and epithelial-mesenchymal transition. J Biol Chem. PMID 19324877
- Wang H et al. (2015) Structure of the quaternary complex of histone H3-H4 heterodimer with chaperone ASF1 and the replicative helicase subunit MCM2. Protein Cell. PMID 26186914
- Tessadori F et al. (2022) Recurrent de novo missense variants across multiple histone H4 genes underlie a neurodevelopmental syndrome. Am J Hum Genet. PMID 35202563
- Stewart GS et al. (2007) RIDDLE immunodeficiency syndrome is linked to defects in 53BP1-mediated DNA damage signaling. Proc Natl Acad Sci U S A. PMID 17940005
- Richardson RT et al. (2006) Nuclear autoantigenic sperm protein (NASP), a linker histone chaperone that is required for cell proliferation. J Biol Chem. PMID 16728391
- Marzin P et al. (2019) SETD2 related overgrowth syndrome: Presentation of four new patients and review of the literature. Am J Med Genet C Semin Med Genet. PMID 31643139
- Reis LM et al. (2022) Novel Genetic Diagnoses in Septo-Optic Dysplasia. Genes (Basel). PMID 35885948
- O'Connor MS et al. (2006) A critical role for TPP1 and TIN2 interaction in high-order telomeric complex assembly. Proc Natl Acad Sci U S A. PMID 16880378
- Zou JX et al. (2007) ANCCA, an estrogen-regulated AAA+ ATPase coactivator for ERalpha, is required for coregulator occupancy and chromatin modification. Proc Natl Acad Sci U S A. PMID 17998543
- Brackertz M et al. (2002) Two highly related p66 proteins comprise a new family of potent transcriptional repressors interacting with MBD2 and MBD3. J Biol Chem. PMID 12183469
- Plotnikov AN et al. (2014) Structural insights into acetylated-histone H4 recognition by the bromodomain-PHD finger module of human transcriptional coactivator CBP. Structure. PMID 24361270
- Wang Y et al. (2017) KAT2A coupled with the α-KGDH complex acts as a histone H3 succinyltransferase. Nature. PMID 29211711
- Dy P et al. (2008) The three SoxC proteins--Sox4, Sox11 and Sox12--exhibit overlapping expression patterns and molecular properties. Nucleic Acids Res. PMID 18403418
- Scheidecker S et al. (2015) Mutations in TUBGCP4 alter microtubule organization viathe γ-tubulin ring complex in autosomal-recessive microcephaly with chorioretinopathy. Am J Hum Genet. PMID 25817018
- Bina R et al. (2020) De novo variants in SUPT16H cause neurodevelopmental disorders associated with corpus callosum abnormalities. J Med Genet. PMID 31924697
- Ganapathi M et al. (2019) Recessive Rare Variants in Deoxyhypusine Synthase, an Enzyme Involved in the Synthesis of Hypusine, Are Associated with a Neurodevelopmental Disorder. Am J Hum Genet. PMID 30661771
- Hacker KE et al. (2016) Structure/Function Analysis of Recurrent Mutations in SETD2 Protein Reveals a Critical and Conserved Role for a SET Domain Residue in Maintaining Protein Stability and Histone H3 Lys-36 Trimethylation. J Biol Chem. PMID 27528607
- Zawerton A et al. (2019) De Novo SOX4 Variants Cause a Neurodevelopmental Disease Associated with Mild Dysmorphism. Am J Hum Genet. PMID 30661772
- Maruyama M et al. (2005) Differential roles for Sox15 and Sox2 in transcriptional control in mouse embryonic stem cells. J Biol Chem. PMID 15863505
- Hoser M et al. (2008) Sox12 deletion in the mouse reveals nonreciprocal redundancy with the related Sox4 and Sox11 transcription factors. Mol Cell Biol. PMID 18505825
- Machwe A et al. (2004) TRF2 recruits the Werner syndrome (WRN) exonuclease for processing of telomeric DNA. Oncogene. PMID 14712220
- Pathare GR et al. (2020) Structural mechanism of cGAS inhibition by theÂ nucleosome. Nature. PMID 32911482
- Hempel A et al. (2016) Deletions and de novo mutations of SOX11 are associated with a neurodevelopmental disorder with features of Coffin-Siris syndrome. J Med Genet. PMID 26543203
- Schneider A et al. (2009) Novel SOX2 mutations and genotype-phenotype correlation in anophthalmia and microphthalmia. Am J Med Genet A. PMID 19921648
- Wood CM et al. (2005) High-resolution structure of the native histone octamer. Acta Crystallogr Sect F Struct Biol Cryst Commun. PMID 16511091
- Binder MS et al. (2024) Reducing Filamin A Restores Cortical Synaptic Connectivity and Early Social Communication Following Cellular Mosaicism in Autism Spectrum Disorder Pathways. J Neurosci. PMID 39164108
- . PMID 24843002
- Chapman JR et al. (2012) BRCA1-associated exclusion of 53BP1 from DNA damage sites underlies temporal control of DNA repair. J Cell Sci. PMID 22553214
- Wu Y et al. (2023) A novel SETD2 variant causing global development delay without overgrowth in a Chinese 3-year-old boy. Front Genet. PMID 37025455
- Zhang T et al. (2018) A variant NuRD complex containing PWWP2A/B excludes MBD2/3 to regulate transcription at active genes. Nat Commun. PMID 30228260
- Luscan A et al. (2014) Mutations in SETD2 cause a novel overgrowth condition. J Med Genet. PMID 24852293
- Chen X et al. (2022) Structures of +1 nucleosome-bound PIC-Mediator complex. Science. PMID 36201575
- Takahashi K et al. (2007) Induction of pluripotent stem cells from adult human fibroblasts by defined factors. Cell. PMID 18035408
- Stefanovsky VY et al. (2001) An immediate response of ribosomal transcription to growth factor stimulation in mammals is mediated by ERK phosphorylation of UBF. Mol Cell. PMID 11741541
- Hendrich B et al. (1998) Identification and characterization of a family of mammalian methyl-CpG binding proteins. Mol Cell Biol. PMID 9774669
- Guo Y et al. (2014) Inherited bone marrow failure associated with germline mutation of ACD, the gene encoding telomere protein TPP1. Blood. PMID 25205116
- Xi ZQ et al. (2007) Extracellular signal-regulated protein kinase in human intractable epilepsy. Eur J Neurol. PMID 17662006
- Zeng L et al. (2008) Structural basis of site-specific histone recognition by the bromodomains of human coactivators PCAF and CBP/p300. Structure. PMID 18400184
- Savage SA et al. (2008) TINF2, a component of the shelterin telomere protection complex, is mutated in dyskeratosis congenita. Am J Hum Genet. PMID 18252230
- Das C et al. (2014) Binding of the histone chaperone ASF1 to the CBP bromodomain promotes histone acetylation. Proc Natl Acad Sci U S A. PMID 24616510
- Carvalho S et al. (2013) Histone methyltransferase SETD2 coordinates FACT recruitment with nucleosome dynamics during transcription. Nucleic Acids Res. PMID 23325844
- Sekulic N et al. (2010) The structure of (CENP-A-H4)(2) reveals physical features that mark centromeres. Nature. PMID 20739937
- Liu D et al. (2004) PTOP interacts with POT1 and regulates its localization to telomeres. Nat Cell Biol. PMID 15181449
- Yang X et al. (2020) Exome sequencing improves genetic diagnosis of fetal increased nuchal translucency. Prenat Diagn. PMID 32668055
- Smol T et al. (2020) Neurodevelopmental phenotype associated with CHD8-SUPT16H duplication. Neurogenetics. PMID 31823155
- Liu CP et al. (2012) Structure of the variant histone H3.3-H4 heterodimer in complex with its chaperone DAXX. Nat Struct Mol Biol. PMID 23142979
- Le Guezennec X et al. (2006) MBD2/NuRD and MBD3/NuRD, two distinct complexes with different biochemical and functional properties. Mol Cell Biol. PMID 16428440
- Silljé HH et al. (2001) Identification of human Asf1 chromatin assembly factors as substrates of Tousled-like kinases. Curr Biol. PMID 11470414
- de Lange T (2005) Shelterin: the protein complex that shapes and safeguards human telomeres. Genes Dev. PMID 16166375
- Lumish HS et al. (2015) Brief Report: SETD2 Mutation in a Child with Autism, Intellectual Disabilities and Epilepsy. J Autism Dev Disord. PMID 26084711
- Wang F et al. (2007) The POT1-TPP1 telomere complex is a telomerase processivity factor. Nature. PMID 17237768
- Nakamura K et al. (2001) SCA17, a novel autosomal dominant cerebellar ataxia caused by an expanded polyglutamine in TATA-binding protein. Hum Mol Genet. PMID 11448935
- Devgan SS et al. (2011) Homozygous deficiency of ubiquitin-ligase ring-finger protein RNF168 mimics the radiosensitivity syndrome of ataxia-telangiectasia. Cell Death Differ. PMID 21394101
- Tirode F et al. (1999) Reconstitution of the transcription factor TFIIH: assignment of functions for the three enzymatic subunits, XPB, XPD, and cdk7. Mol Cell. PMID 10024882
- Louder RK et al. (2016) Structure of promoter-bound TFIID and model of human pre-initiation complex assembly. Nature. PMID 27007846
- Chen M et al. (2021) Mutation pattern and genotype-phenotype correlations of SETD2 in neurodevelopmental disorders. Eur J Med Genet. PMID 33766796
- Ristic D et al. (2001) The architecture of the human Rad54-DNA complex provides evidence for protein translocation along DNA. Proc Natl Acad Sci U S A. PMID 11459989
- Toro C et al. (2018) A recurrent de novo missense mutation in UBTF causes developmental neuroregression. Hum Mol Genet. PMID 29300972
- Chen S et al. (2015) Structure-function studies of histone H3/H4 tetramer maintenance during transcription by chaperone Spt2. Genes Dev. PMID 26109053
- Brackertz M et al. (2006) p66alpha and p66beta of the Mi-2/NuRD complex mediate MBD2 and histone interaction. Nucleic Acids Res. PMID 16415179
- Machida S et al. (2014) Nap1 stimulates homologous recombination by RAD51 and RAD54 in higher-ordered chromatin containing histone H1. Sci Rep. PMID 24798879
- Visconti R et al. (2012) Fcp1-dependent dephosphorylation is required for M-phase-promoting factor inactivation at mitosis exit. Nat Commun. PMID 22692537
- O'Roak BJ et al. (2012) Sporadic autism exomes reveal a highly interconnected protein network of de novo mutations. Nature. PMID 22495309
- Ali-Ahmad A et al. (2019) CENP-C unwraps the human CENP-A nucleosome through the H2A C-terminal tail. EMBO Rep. PMID 31475439
- Ogryzko VV et al. (1996) The transcriptional coactivators p300 and CBP are histone acetyltransferases. Cell. PMID 8945521
- Fabregat A et al. (2018) Reactome diagram viewer: data structures and strategies to boost performance. Bioinformatics. PMID 29186351
- Ho CH et al. (2021) Structural basis of nucleosomal histone H4 lysine 20 methylation by SET8 methyltransferase. Life Sci Alliance. PMID 33574035
- Chen X et al. (2021) Structural insights into preinitiation complex assembly on core promoters. Science. PMID 33795473
- Sigurdsson S et al. (2002) Homologous DNA pairing by human recombination factors Rad51 and Rad54. J Biol Chem. PMID 12205100
- Stewart GS et al. (2009) The RIDDLE syndrome protein mediates a ubiquitin-dependent signaling cascade at sites of DNA damage. Cell. PMID 19203578
- Fantes J et al. (2003) Mutations in SOX2 cause anophthalmia. Nat Genet. PMID 12612584
- Aldinger KA et al. (2019) Redefining the Etiologic Landscape of Cerebellar Malformations. Am J Hum Genet. PMID 31474318
- Reijnders MRF et al. (2018) De Novo and Inherited Loss-of-Function Variants in TLK2: Clinical and Genotype-Phenotype Evaluation of a Distinct Neurodevelopmental Disorder. Am J Hum Genet. PMID 29861108
- Tsunaka Y et al. (2016) Integrated molecular mechanism directing nucleosome reorganization by human FACT. Genes Dev. PMID 26966247
- Wilson MD et al. (2016) The structural basis of modified nucleosome recognition by 53BP1. Nature. PMID 27462807
- Zhao B et al. (2008) TEAD mediates YAP-dependent gene induction and growth control. Genes Dev. PMID 18579750
- Andreu-Agullo C et al. (2011) Ars2 maintains neural stem-cell identity through direct transcriptional activation of Sox2. Nature. PMID 22198669
- Sun Y et al. (2013) Autosomal recessive spinocerebellar ataxia 7 (SCAR7) is caused by variants in TPP1, the gene involved in classic late-infantile neuronal ceroid lipofuscinosis 2 disease (CLN2 disease). Hum Mutat. PMID 23418007
- Dodonova SO et al. (2020) Nucleosome-bound SOX2 and SOX11 structures elucidate pioneer factor function. Nature. PMID 32350470
- Okuwaki M et al. (2010) Functional characterization of human nucleosome assembly protein 1-like proteins as histone chaperones. Genes Cells. PMID 20002496
- Loayza D et al. (2003) POT1 as a terminal transducer of TRF1 telomere length control. Nature. PMID 12768206
- van Rij MC et al. (2018) Two novel cases expanding the phenotype of SETD2-related overgrowth syndrome. Am J Med Genet A. PMID 29681085
- Morozumi Y et al. (2016) Atad2 is a generalist facilitator of chromatin dynamics in embryonic stem cells. J Mol Cell Biol. PMID 26459632
- Edvardson S et al. (2017) Heterozygous De Novo UBTF Gain-of-Function Variant Is Associated with Neurodegeneration in Childhood. Am J Hum Genet. PMID 28777933
- Goodfellow SJ et al. (2013) Basic mechanisms in RNA polymerase I transcription of the ribosomal RNA genes. Subcell Biochem. PMID 23150253
- Fabregat A et al. (2017) Reactome pathway analysis: a high-performance in-memory approach. BMC Bioinformatics. PMID 28249561
- Bhattaram P et al. (2010) Organogenesis relies on SoxC transcription factors for the survival of neural and mesenchymal progenitors. Nat Commun. PMID 20596238
- Baple EL et al. (2014) Hypomorphic PCNA mutation underlies a human DNA repair disorder. J Clin Invest. PMID 24911150
- Dejmek J et al. (2009) DNA-dependent protein kinase (DNA-PK)-dependent cisplatin-induced loss of nucleolar facilitator of chromatin transcription (FACT) and regulation of cisplatin sensitivity by DNA-PK and FACT. Mol Cancer Res. PMID 19372586
- Nishioka K et al. (2002) PR-Set7 is a nucleosome-specific methyltransferase that modifies lysine 20 of histone H4 and is associated with silent chromatin. Mol Cell. PMID 12086618
- Liu Y et al. (2021) Cryo-EM structure of SETD2/Set2 methyltransferase bound to a nucleosome containing oncohistone mutations. Cell Discov. PMID 33972509
- Sandoz J et al. (2019) Functional interplay between TFIIH and KAT2A regulates higher-order chromatin structure and class II gene expression. Nat Commun. PMID 30894545
- Zhou M et al. (2021) Structural basis of nucleosome dynamics modulation by histone variants H2A.B andÂ H2A.Z.2.2. EMBO J. PMID 33073403
- Roelfsema JH et al. (2005) Genetic heterogeneity in Rubinstein-Taybi syndrome: mutations in both the CBP and EP300 genes cause disease. Am J Hum Genet. PMID 15706485
- Rabin R et al. (2020) Genotype-phenotype correlation at codon 1740 of SETD2. Am J Med Genet A. PMID 32710489
- Olley G et al. (2018) BRD4 interacts with NIPBL and BRD4 is mutated in a Cornelia de Lange-like syndrome. Nat Genet. PMID 29379197
- Nahas LD et al. (2024) Genomic insights and advanced machine learning: characterizing autism spectrum disorder biomarkers and genetic interactions. Metab Brain Dis. PMID 38153584
- Tsurusaki Y et al. (2014) De novo SOX11 mutations cause Coffin-Siris syndrome. Nat Commun. PMID 24886874
- Meng L et al. (2021) MED27 Variants Cause Developmental Delay, Dystonia, and Cerebellar Hypoplasia. Ann Neurol. PMID 33443317
- O'Roak BJ et al. (2012) Multiplex targeted sequencing identifies recurrently mutated genes in autism spectrum disorders. Science. PMID 23160955
- Fard YA et al. (2024) Epigenetic underpinnings of the autistic mind: Histone modifications and prefrontal excitation/inhibition imbalance. Am J Med Genet B Neuropsychiatr Genet. PMID 38837296
- Koide R et al. (1999) A neurological disease caused by an expanded CAG trinucleotide repeat in the TATA-binding protein gene: a new polyglutamine disease? Hum Mol Genet. PMID 10484774